# NAD kinase (nadK, UniProt P0A7B3)

Organism: Escherichia coli K-12
EC: EC:2.7.1.23
Copies in the complex: 6

## Function
NAD kinase appears to be an allosteric enzyme, with activity tightly coupled to the NADPH/NADP+ and NADH/NAD+ ratios present in the cell. That suggests that NAD kinase may play an important role in the regulation of NADP turnover and size of the NADP pool. (EcoCYc)

## Reactions catalysed
NAD + Adenosine triphosphate => NADP + Adenosine diphosphate + Hydrogen Ion